# 6-(alpha-D-Glucosaminyl)-1D-myo-inositol
KEGG compound C15658

Properties:
Formula: C12H23NO10
Exact mass: 341.1322
Mol weight: 341.31

Reactions:
6-(alpha-D-Glucosaminyl)-1-phosphatidyl-1D-myo-inositol + H2O <=> 6-(alpha-D-Glucosaminyl)-1D-myo-inositol + Phosphatidate (R07398, EC 3.1.4.50)

Pathways:
Glycosylphosphatidylinositol (GPI)-anchor biosynthesis (map00563)
Metabolic pathways (map01100)

Comment:
Same as: G12396

Cross-references:
PubChem: 17396647
ChEBI: 44230
PDB-CCD: MYG[PDBj]
NIKKAJI: J634.582D
